# desmoplakin
KEGG ortholog K10381
Symbol: DSP

## Pathways
  Cornified envelope formation (map04382)
  Cadherin signaling (map04519)
  Cytoskeleton in muscle cells (map04820)
  Arrhythmogenic right ventricular cardiomyopathy (map05412)

## Diseases
  Arrhythmogenic right ventricular cardiomyopathy (H00293)
  Striate palmoplantar keratoderma (H00717)
  Dilated cardiomyopathy with woolly hair, keratoderma, and tooth agenesis (H00893)
  Epidermolysis bullosa (H01737)
  Carvajal syndrome (H02094)

## Functional classification
  KEGG Orthology (KO) > Brite Hierarchies > Protein families: signaling and cellular processes > Cytoskeleton proteins
  KEGG Orthology (KO) > Brite Hierarchies > Protein families: signaling and cellular processes > Exosome
  Cytoskeleton proteins > Eukaryotic cytoskeleton proteins > Intermediate filaments > Intermediate filament-binding proteins
  Exosome > Exosomal proteins > Exosomal proteins of other body fluids (saliva and urine)

## Genes in model organisms
  Homo sapiens (human): DSP
  Mus musculus (house mouse): Dsp
  Rattus norvegicus (rat): Dsp
  Danio rerio (zebrafish): dspa, dspb

## References
  Rasmussen TB et al. Protein expression studies of desmoplakin mutations in cardiomyopathy patients reveal different molecular disease mechanisms. Clin Genet 84:20-30 (2013) doi:10.1111/cge.12056
